Organism: Homo sapiens
EC: 1.14.14.-
Location: Peripheral membrane protein; Peripheral membrane protein; Endoplasmic reticulum membrane; Microsome membrane
General function: Involved in monooxygenase activity
Domains: p450 (PF00067)

## Reactions
RH+reduced flavoprotein + Oxygen = ROH+oxidized flavoprotein + Water (experimental data)

## Associated metabolites
Heme; Androstenedione; Formic acid; Estrone; Estradiol; NADP; NADPH; Testosterone; Linoleic acid; Arachidonic acid; Parathion; Oxygen; Formaldehyde; Caffeine; all-trans-Retinoic acid; Paraxanthine; Valproic acid; Water; 5,6-Epoxy-8,11,14-eicosatrienoic acid; 8,9-Epoxyeicosatrienoic acid; Testosterone sulfate; Hydrogen sulfide; 19-Hydroxyandrost-4-ene-3,17-dione; 7a-Hydroxytestosterone; 19-Oxotestosterone; 6-Hydroxymelatonin; 15(S)-HPETE; 14,15-Epoxy-5,8,11-eicosatrienoic acid; 11,12-Epoxyeicosatrienoic acid; 16(R)-HETE; 11,12,15-THETA; 11H-14,15-EETA; 11,14,15-THETA; 9,10-Epoxyoctadecenoic acid; 12,13-EpOME; Codeine; Citalopram; 15H-11,12-EETA; 19-Oxoandrost-4-ene-3,17-dione; 19-Hydroxytestosterone; 19(S)-HETE

## Pathways
Serotonergic synapse (map04726)

## Gene Ontology
Cellular component: endoplasmic reticulum membrane
Function: electron carrier activity; iron ion binding; monooxygenase activity; heme binding; oxidoreductase activity; transition metal ion binding; catalytic activity; binding; ion binding; metal ion binding; cation binding
Molecular function: aromatase activity; heme binding; electron carrier activity; iron ion binding
Process: oxidation reduction; metabolic process

## References
PMID 14702039, PMID 15489334, PMID 12975309, PMID 11181995

Protein: Cytochrome P450 4X1 (gene CYP4X1, UniProt Q8N118, HMDBP01552, locus 1); also called CYPIVX1, SubName: Cytochrome P450, family 4, subfamily X, polypeptide 1, SubName: Cytochrome P450, family 4, subfamily X, polypeptide 1, isoform CRA_b